N(6)-(1-hydroxy-2-oxopropyl)-L-lysyl-[protein] (cpd42283) in ModelSEED biochemistry

Formed in:
- 2-Oxopropanal + L-lysyl-[protein] <=> N(6)-(1-hydroxy-2-oxopropyl)-L-lysyl-[protein] (rxn54237)
Consumed in:
- H2O + N(6)-(1-hydroxy-2-oxopropyl)-L-lysyl-[protein] <=> H+ + Lactate + L-lysyl-[protein] (rxn52817)